# KLK2-SERPINA3 complex

Organism: Homo sapiens
Source: CORUM
Cell line: prostate carcinoma serum
Purification: far western blotting
Reference: PMID 9733142

Subunits (2):
- KLK2 (kallikrein related peptidase 2): Kallikrein-2
- SERPINA3 (serpin family A member 3): Alpha-1-antichymotrypsin

Synonyms: hK2-ACT complex; Glandular kallikrein-(alpha)1-antichymotrypsin complex
Functions: cellular response to tumor cell
Disease: Glandular kallikrein (hK2) and alpha1-antichymotrypsin form a complex in sera of prostate cancer patients. (PMID: 9733142)
